Organism: Comamonadaceae
Source: RegPrecise 3
Regulator type: Transcription factor
Regulation mode: repressor
Genomes: Acidovorax sp. JS42 (5 genes); Polaromonas sp. JS666 (2 genes); Rhodoferax ferrireducens DSM 15236 (5 genes); Polaromonas naphthalenivorans CJ2 (2 genes); Verminephrobacter eiseniae EF01-2 (2 genes); Leptothrix cholodnii SP-6 (2 genes); Acidovorax avenae subsp. citrulli AAC00-1 (2 genes); Delftia acidovorans SPH-1 (2 genes); Comamonas testosteroni KF-1 (2 genes); Methylibium petroleiphilum PM1 (4 genes); Variovorax paradoxus S110 (2 genes)
Most common sites: ACACTACCGGTAGTGT, AAACTACCTATAGTGT, ACACTATATGTAGTGT, ACACTACCCCTAGTGT, ACACTAGATATAGTGT, ACACTACAGGTAGTGG

Regulated gene orthologs, most conserved first:
- nrdA (Ribonucleotide reductase of class Ia (aerobic), alpha subunit (EC 1.17.4.1)): 11 of 11 genomes (Ajs_3632, Bpro_1107, Rfer_3347, Pnap_3385, Veis_1496, Lcho_0382, Aave_0864, Daci_1501, CtesDRAFT_3006, Mpe_A3214, Vapar_0956)
- nrdB (Ribonucleotide reductase of class Ia (aerobic), beta subunit (EC 1.17.4.1)): 11 of 11 genomes (Ajs_3633, Bpro_1106, Rfer_3348, Pnap_3386, Veis_1495, Lcho_0383, Aave_0863, Daci_1500, CtesDRAFT_3007, Mpe_A3213, Vapar_0955)
- Ajs_0086 (hypothetical protein): 3 of 11 genomes (Ajs_0086, Rfer_0369, Mpe_A1693)
- nrdG (Ribonucleotide reductase of class III (anaerobic), activating protein (EC 1.97.1.4)): 3 of 11 genomes (Ajs_0085, Rfer_0370, Mpe_A1692)
- nrdD (Ribonucleotide reductase of class III (anaerobic), large subunit (EC 1.17.4.2)): 2 of 11 genomes (Ajs_0087, Rfer_0368)

Regulog: NrdR - Comamonadaceae
Biological process: Deoxyribonucleotide biosynthesis
Effector: Deoxyribonucleotides
Regulator family: NrdR
